Curated chemical-gene interactions, Comparative Toxicogenomics Database
Organism: Rattus norvegicus

The compound results in increased activity of protein:
- Nqo1 (PMID 9176741)

Compound: 7,8-benzoquinoline (MeSH C117298)
